# C1b-C1b:C5a+*-*+O7a:C8y-C8y; C5a-C7a:C1b+*-*+O7a:C1a+O5a-C1a+O6a
KEGG reaction class RC02071 (atom-type changes at the reaction centre, the different atoms and the matched atoms)

Substrate-product pairs:
- Phenylacetone / Benzyl acetate

Reactions:
- Phenylacetone + NADPH + H+ + Oxygen <=> Benzyl acetate + NADP+ + H2O (R07201)
